YGR038C-B (SGD:S000007408)
GO-CAM causal activity model. Organism: Saccharomyces cerevisiae S288C.

Annotated activities:
- YGR038C-B has DNA-directed DNA polymerase activity [PMID 9582191]
- YGR038C-B has RNA binding [PMID 9582191]
- YGR038C-B has RNA nuclease activity [PMID 9582191]
- YGR038C-B has RNA-directed DNA polymerase activity [PMID 9582191]
- YGR038C-B acts in retrotransposition [PMID 9582191]
- YGR038C-B has peptidase activity [PMID 9582191]
- YGR038C-B has zinc ion binding [PMID 30358795]
Other statements:
- YGR038C-B (located in nucleus) [PMID 9448009]
- YGR038C-B (located in retrotransposon nucleocapsid) [PMID 9582191]